Peptidoglycan biosynthesis in Thermotoga neapolitana (strain ATCC 49049 / DSM 4359 / NBRC 107923 / NS-E)

Class: Cell wall biogenesis

Member: Phospho-N-acetylmuramoyl-pentapeptide-transferase, gene mraY (CTN_0451), UniProt B9K6P4, EC 2.7.8.13
  UDP-N-acetyl-alpha-D-muramoyl-L-alanyl-gamma-D-glutamyl-meso-2,6-diaminopimeloyl-D-alanyl-D-alanine + di-trans,octa-cis-undecaprenyl phosphate = di-trans,octa-cis-undecaprenyl diphospho-N-acetyl-alpha-D-muramoyl-L-alanyl-D-glutamyl-meso-2,6-diaminopimeloyl-D-alanyl-D-alanine + UMP [RHEA:28386]
  Cofactors: Mg(2+)
  Location: Cell inner membrane; Multi-pass membrane protein
  Evidence for the pathway: by sequence model
Member: UDP-N-acetylmuramate--L-alanine ligase, gene murC (CTN_0455), UniProt B9K6P8, EC 6.3.2.8
  UDP-N-acetyl-alpha-D-muramate + L-alanine + ATP = UDP-N-acetyl-alpha-D-muramoyl-L-alanine + ADP + phosphate + H(+) [RHEA:23372]
  Location: Cytoplasm
  Function: Cell wall formation.
  Evidence for the pathway: by sequence model
Member: UDP-N-acetylmuramoylalanine--D-glutamate ligase, gene murD (CTN_0452), UniProt B9K6P5, EC 6.3.2.9
  UDP-N-acetyl-alpha-D-muramoyl-L-alanine + D-glutamate + ATP = UDP-N-acetyl-alpha-D-muramoyl-L-alanyl-D-glutamate + ADP + phosphate + H(+) [RHEA:16429]
  Location: Cytoplasm
  Function: Cell wall formation. Catalyzes the addition of glutamate to the nucleotide precursor UDP-N-acetylmuramoyl-L-alanine (UMA).
  Evidence for the pathway: by sequence model
Member: UDP-N-acetylglucosamine--N-acetylmuramyl-(pentapeptide) pyrophosphoryl-undecaprenol N-acetylglucosamine transferase, gene murG (CTN_0454), UniProt B9K6P7, EC 2.4.1.227
  di-trans,octa-cis-undecaprenyl diphospho-N-acetyl-alpha-D-muramoyl-L-alanyl-D-glutamyl-meso-2,6-diaminopimeloyl-D-alanyl-D-alanine + UDP-N-acetyl-alpha-D-glucosamine = di-trans,octa-cis-undecaprenyl diphospho-[N-acetyl-alpha-D-glucosaminyl-(1->4)]-N-acetyl-alpha-D-muramoyl-L-alanyl-D-glutamyl-meso-2,6-diaminopimeloyl-D-alanyl-D-alanine + UDP + H(+) [RHEA:31227]
  Location: Cell inner membrane; Peripheral membrane protein; Cytoplasmic side
  Function: Cell wall formation. Catalyzes the transfer of a GlcNAc subunit on undecaprenyl-pyrophosphoryl-MurNAc-pentapeptide (lipid intermediate I) to form undecaprenyl-pyrophosphoryl-MurNAc-(pentapeptide)GlcNAc (lipid intermediate II).
  Evidence for the pathway: by sequence model
